C1b-C2b:*-*:C1a+C1y-C1a+C2y; C1y-C2y:*-*:C1b+C1y+C8y-C2b+C1y+C8y
KEGG reaction class RC02642 (atom-type changes at the reaction centre, the different atoms and the matched atoms)

Substrate-product pairs:
- Bacteriochlorophyllide a / Bacteriochlorophyllide b

Reactions:
- Bacteriochlorophyllide a <=> Bacteriochlorophyllide b (R09056)

Pathways:
- Porphyrin metabolism (rn00860)
